# Aortic Aneurysm
Organism: Homo sapiens
Source: DisGeNet, disease

Members (5):
AGT, MMP9, SKI, SMAD3, TGFBR2